UBE2W: pathway-derived functional interactions
Reactome functional interaction network. Organism: Homo sapiens.

UBE2W is functionally linked, without direction, to [same complex, shared input] RPS27A, UBA52, UBB, UBC.
UBE2W is functionally linked, without direction, to [shared input] UBA1.